Pathway figure: Anomalies in the canonical and non-canonical Wnt signaling pathways are the cause of autism spectrum disorders (ASDs)
Paper: Autism spectrum disorder and the role of nuclear hormone receptors: insights and therapeutic implications. Shivakanth Chintalapally, et al. Front Neurosci. 2025;19(NA). PMC12611937, F2
Automatic matches of the figure's words to Homo sapiens gene names (unchecked): ROR2, SHANK3, CTNNB1, APC

Caption: Anomalies in the canonical and non-canonical Wnt signaling pathways are the cause of autism spectrum disorders (ASDs). (A) Disruptions in non-canonical Wnt genes, such as PRICKLE2, may exacerbate the synaptic defects that underlie ASDs. Mice with PRICKLE2 disruption exhibit atypical behavior, such as impaired social interaction, improper learning, and rigid conduct. In mouse hippocampal neurons, PRICKLE2 disruption resulted in decreases in post-synaptic density size, synapse number, and dendritic branching. (B) The canonical Wnt pathway is β-catenin-mediated. Wnt target genes associated with ASD can be activated by stabilized β-catenin entering the nucleus and dislodging Goucho/transducin-like enhancer of split (TLE) repressors from T-cell factor/lymphoid enhancer factor (TCF/LEF) transcription factors. (C) The destruction complex, which includes Axin, adenomatous polyposis coli (APC), casein kinase 1 alpha (CK1α), and glycogen synthase kinase 3 beta (GSK3β), constitutively breaks down β-catenin in the absence of Wnt activation or due to the presence of an inhibitor. The breakdown of β-catenin through the ubiquitin-mediated proteasome pathway is facilitated by phosphorylation by GSK3β and CK1α. Deactivation of Wnt could be used as a potential ASD treatment method
